Curated chemical-gene interactions, Comparative Toxicogenomics Database
Organism: Homo sapiens

Interactions in context:
- CYP2C9 protein results in increased chemical synthesis of the compound (PMID 12675279)
- Sulfaphenazole inhibits the reaction [CYP2C9 protein results in increased chemical synthesis of the compound] (PMID 12675279)
- CYP3A4 protein results in increased chemical synthesis of the compound (PMID 12675279)
- Ketoconazole inhibits the reaction [CYP3A4 protein results in increased chemical synthesis of the compound] (PMID 12675279)

Compound: 8,9-epoxyeicosatrienoic acid (MeSH C050715)
